Nxf3 (MGI:MGI:2685230)
GO-CAM causal activity model. Organism: Mus musculus.

Annotated activities:
- Nxf3 has mRNA binding [direct assay: PMID 15820316]
- Nxf3 acts causally upstream of or within poly(A)+ mRNA export from nucleus [physical interaction: PMID 15820316]
- Nxf3 has protein binding; input Nxt1 [physical interaction: PMID 15820316]
- Nxf3 has protein binding; input Nxt2 [physical interaction: PMID 15820316]
Other statements:
- Nxf3 (located in cytoplasm) [direct assay: PMID 15820316]